MNXR183233: N-acetyl-D-galactosamine-4-sulfate 4-sulfohydrolase

Reaction: (GalNAc)2(GlcA)1(S)1 (MNXM174037) + sulfate (MNXM58) = (GalNAc)2(GlcA)1(S)2 (MNXM174038) + H2O (WATER)
Not balanced or not checked.

The same reaction in each source database:
- ModelSEED rxn39877 (N-acetyl-D-galactosamine-4-sulfate 4-sulfohydrolase): H2O + (GalNAc)2(GlcA)1(S)2 = Sulfate + (GalNAc)2(GlcA)1(S)1
